Organism: Methanocella arvoryzae (strain DSM 22066 / NBRC 105507 / MRE50)

Sub-pathway: 5,10-methenyl-5,6,7,8-tetrahydromethanopterin from CO(2)
Step 3 of 3: Methenyltetrahydromethanopterin cyclohydrolase, gene mch (UNCMA_29790), UniProt Q0W8U9, EC 3.5.4.27
  5,10-methenyl-5,6,7,8-tetrahydromethanopterin + H2O = N(5)-formyl-5,6,7,8-tetrahydromethanopterin + H(+) [RHEA:19053]
  Location: Cytoplasm
  Function: Catalyzes the reversible interconversion of 5-formyl-H(4)MPT to methenyl-H(4)MPT(+).
  Evidence for the pathway: by sequence model

Pathway: methanogenesis from CO(2) (one-carbon metabolism) in Methanocella arvoryzae (strain DSM 22066 / NBRC 105507 / MRE50).
